Ortholog: succinoglycan biosynthesis protein ExoL
KEGG ortholog K16558
Symbol: exoL
EC: 2.-.-.-

## Pathways
  Exopolysaccharide biosynthesis (map00543)

## Functional classification
  KEGG Orthology (KO) > Brite Hierarchies > Protein families: metabolism > Glycosyltransferases
  Glycosyltransferases > Polysaccharide > Bacterial polysaccharide (excluding LPS)

## References
  Skorupska A et al. Rhizobial exopolysaccharides: genetic control and symbiotic functions. Microb Cell Fact 5:7 (2006) PMID:16483356
  Glucksmann MA et al. Family of glycosyl transferases needed for the synthesis of succinoglycan by Rhizobium meliloti. J Bacteriol 175:7033-44 (1993) PMID:8226645
